Organism: Mycobacterium sp. (strain KMS)

Sub-pathway: isopentenyl diphosphate from 1-deoxy-D-xylulose 5-phosphate
Step 6 of 6: 4-hydroxy-3-methylbut-2-enyl diphosphate reductase, gene ispH (Mkms_4181), UniProt A1UKL5, EC 1.17.7.4
  isopentenyl diphosphate + 2 oxidized [2Fe-2S]-[ferredoxin] + H2O = (2E)-4-hydroxy-3-methylbut-2-enyl diphosphate + 2 reduced [2Fe-2S]-[ferredoxin] + 2 H(+) [RHEA:24488]
  dimethylallyl diphosphate + 2 oxidized [2Fe-2S]-[ferredoxin] + H2O = (2E)-4-hydroxy-3-methylbut-2-enyl diphosphate + 2 reduced [2Fe-2S]-[ferredoxin] + 2 H(+) [RHEA:24825]
  Cofactors: [4Fe-4S] cluster
  Evidence for the pathway: by sequence model

Pathway: isopentenyl diphosphate biosynthesis via DXP pathway (isoprenoid biosynthesis) in Mycobacterium sp. (strain KMS).
